Cysteine Metabolism in Escherichia coli DH5[alpha]
Subsystem of iEC1368_DH5a, a genome-scale metabolic model of Escherichia coli DH5[alpha]. It holds 13 reactions and 25 genes.
The model file names no subsystems; reactions are grouped by the subsystem or pathway that their identifiers have in BiGG, VMH, KEGG or MetaCyc, so a group may be only a fragment of its pathway.

- Cys Gly + H2O → L-Cysteine + Glycine in the cytosol. Alanyl aminopeptidase (cys-gly) (EC 3.4.11.2, 3.4.13.18, 3.4.11.23, 3.4.11.1, 3.4.13.-), encoded by PepD [locus_4178] or PepN [locus_229] or PepA [locus_3445] or PepB [locus_1307].
- L-Cysteine + H2O → Hydrogen sulfide + Ammonium + Pyruvate in the cytosol. Cysteine Desulfhydrase (EC 4.4.1.28, 4.4.1.8, 4.4.1.1), encoded by TnaA [locus_1841] or MetC [locus_3643].
- O-Acetyl-L-serine + Hydrogen sulfide → Acetate + L-Cysteine + H+ in the cytosol. Cysteine synthase (EC 2.5.1.47, 2.5.1.65), encoded by CysK [locus_1414] or CysM [locus_1406].
- D-Cysteine + H2O → Hydrogen sulfide + Ammonium + Pyruvate in the cytosol. D-cysteine desulfhydrase (EC 4.4.1.15), encoded by DcyD [locus_2054].
- 3-Sulfino-L-alanine + 2 H+ → L-Alanine + Sulfur dioxide in the cytosol. L-cysteine sulfinic acid desulfurase (EC 4.1.1.12, 4.4.1.1), encoded by CsdA [locus_503].
- Hydrogen cyanide + Mercaptopyruvate → H+ + Pyruvate + Thiocyanate in the cytosol. 3-mercaptopyruvate sulfurtransferase (EC 2.8.1.2), encoded by SseA [locus_1311].
- ATP + GTP + H2O + Sulfate → Adenosine 5'-phosphosulfate + GDP + Phosphate + Diphosphate in the cytosol. Sulfate adenyltransferase (EC 2.7.7.4), encoded by CysN [locus_438] and CysD [locus_439].
- Adenosine 5'-phosphosulfate + ATP → ADP + H+ + 3'-Phosphoadenylyl sulfate in the cytosol. Adenylyl-sulfate kinase (EC 2.7.1.25), encoded by CysC [locus_437].
- Glutaredoxin (reduced) + 3'-Phosphoadenylyl sulfate → Glutaredoxin (oxidized) + 2 H+ + Adenosine 3',5'-bisphosphate + Sulfite in the cytosol. Phosphoadenylyl-sulfate reductase (glutaredoxin) (EC 1.8.4.8), encoded by (CysH [locus_451] and GrxA [locus_141]) or (CysH [locus_451] and GrxB [locus_2740]) or (CysH [locus_451] and GrxD [locus_735]) or (CysH [locus_451] and GrxC [locus_1943]).
- H2O + Adenosine 3',5'-bisphosphate → AMP + Phosphate in the cytosol. 3',5'-bisphosphate nucleotidase (EC 3.1.3.7, 3.1.3.97), encoded by CysQ [locus_3401].
- 5 H+ + 3 NADPH + Sulfite → 3 H2O + Hydrogen sulfide + 3 NADP+ in the cytosol. Sulfite reductase (NADPH2) (EC 1.8.1.2), encoded by CysI [locus_452] and CysJ [locus_453].
- 3'-Phosphoadenylyl sulfate + Reduced thioredoxin → 2 H+ + Adenosine 3',5'-bisphosphate + Sulfite + Oxidized thioredoxin in the cytosol. Phosphoadenylyl-sulfate reductase (thioredoxin) (EC 1.8.4.8), encoded by (CysH [locus_451] and TrxC [locus_1247]) or (CysH [locus_451] and TrxA [locus_3160]).
- Acetyl-CoA + L-Serine ⇌ O-Acetyl-L-serine + CoA in the cytosol. Serine O-acetyltransferase (EC 2.3.1.30), encoded by CysE [locus_1946].

Genes: CysC, PepD, PepN, PepA, PepB, CysQ, DcyD, TnaA, MetC, CysK, CysM, CsdA, SseA, CysH, GrxA, GrxB, GrxD, GrxC, TrxC, TrxA, CysN, CysD, CysE, CysI, CysJ